Left side:
- a beta-D-galactosyl-(1->4)-beta-D-glucosyl derivative [β-D-galactosyl-(1→4)-β-D-glucoside]: CHEBI:140303; formula C12H21O11R, charge 0; SMILES *O[C@@H]1O[C@H](CO)[C@@H](O[C@@H]2O[C@H](CO)[C@H](O)[C@H](O)[C@H]2O)[C@H](O)[C@H]1O
- GDP-beta-L-fucose [GDP-β-L-fucose(2−)]: CHEBI:57273; formula C16H23N5O15P2, charge -2; SMILES C[C@@H]1O[C@H](OP(=O)([O-])OP(=O)([O-])OC[C@H]2O[C@@H](n3cnc4c(=O)[nH]c(N)nc43)[C@H](O)[C@@H]2O)[C@@H](O)[C@H](O)[C@@H]1O
Right side:
- an alpha-L-Fuc-(1->2)-beta-D-Gal-(1->4)-beta-D-Glc derivative [α-L-Fuc-(1→2)-β-D-Gal-(1→4)-β-D-Glc]: CHEBI:233964; formula C18H31O15R, charge 0; SMILES *O[C@@H]1O[C@H](CO)[C@@H](O[C@@H]2O[C@H](CO)[C@H](O)[C@H](O)[C@H]2O[C@@H]2O[C@@H](C)[C@@H](O)[C@@H](O)[C@@H]2O)[C@H](O)[C@H]1O
- GDP [GDP(3−)]: CHEBI:58189; formula C10H12N5O11P2, charge -3; SMILES Nc1nc2c(ncn2[C@@H]2O[C@H](COP(=O)([O-])OP(=O)([O-])[O-])[C@@H](O)[C@H]2O)c(=O)[nH]1
- H(+) [hydron]: CHEBI:15378; formula H, charge 1; SMILES [H+]
Reaction SMILES (left to right): *O[C@@H]1O[C@H](CO)[C@@H](O[C@@H]2O[C@H](CO)[C@H](O)[C@H](O)[C@H]2O)[C@H](O)[C@H]1O.C[C@@H]1O[C@H](OP(=O)([O-])OP(=O)([O-])OC[C@H]2O[C@@H](N3/C=N\C4=C3N=C(N)NC4=O)[C@H](O)[C@@H]2O)[C@@H](O)[C@H](O)[C@@H]1O>>*O[C@@H]1O[C@H](CO)[C@@H](O[C@@H]2O[C@H](CO)[C@H](O)[C@H](O)[C@H]2O[C@@H]2O[C@@H](C)[C@@H](O)[C@@H](O)[C@@H]2O)[C@H](O)[C@H]1O.NC1=NC2=C(N=CN2[C@@H]2O[C@H](COP(=O)([O-])OP(=O)([O-])[O-])[C@@H](O)[C@H]2O)C(=O)N1.[H+]
Status: approved, chemically balanced.

These participants make up RHEA:84751: a beta-D-galactosyl-(1->4)-beta-D-glucosyl derivative + GDP-beta-L-fucose = an alpha-L-Fuc-(1->2)-beta-D-Gal-(1->4)-beta-D-Glc derivative + GDP + H(+)
Cross-references: MetaCyc RXN-18240
Comment: Citation (not indexed by PubMed): DOI: 10.1021/acscatal.6b02755 J Ye, X Liu, P Peng, W Yi, X Chen, F Wang, H Cao (2016) Diversity-oriented enzymatic modular assembly of ABO histo-blood group antigens. ACS Catalysis, 6, 12, 8140-8144
